OXCT1 (Homo sapiens): relations recorded in PathBank
The pairs below are inferred automatically from reactions and complexes. Any citations are for those, not for the pair itself.

OXCT1 catalyses a step that follows the step catalysed by ALDH5A1; DHTKD1; DLD [PMID 1542694, 8076640, 8751852, 10964512, 11756565, 30929736 and 1 more]; DLST [PMID 1542694, 8076640, 8751852, 10964512, 11756565, 30929736 and 1 more]; HADHA; HADHB [PMID 10964512, 11756565, 17143551, 17143552]; SDHA [PMID 6945861, 10964512, 11756565]; SDHB [PMID 6945861, 10964512, 11756565]; SDHC [PMID 6945861, 10964512, 11756565]; SDHD [PMID 6945861, 10964512, 11756565]; SUCLG1 [PMID 9765291, 10964512, 11756565]; SUCLG2 [PMID 9765291, 10964512, 11756565]; TMLHE.
OXCT1 catalyses a step that precedes the step catalysed by ALAS1 [PMID 2263504, 10964512, 11756565]; HADHA; HADHB [PMID 10964512, 11756565, 17143551, 17143552]; SDHA [PMID 6945861, 8682198, 8751852, 10964512, 11756565, 14249115 and 11 more]; SDHB [PMID 6945861, 8682198, 8751852, 10964512, 11756565, 14249115 and 11 more]; SDHC [PMID 6945861, 8682198, 8751852, 10964512, 11756565, 14249115 and 11 more]; SDHD [PMID 6945861, 8682198, 8751852, 10964512, 11756565, 14249115 and 11 more]; SUCLG1 [PMID 9765291, 10964512, 11756565]; SUCLG2 [PMID 9765291, 10964512, 11756565].